Hesperetin from Root Extract of Clerodendrum petasites S. Moore Inhibits SARS-CoV-2 Spike Protein S1 Subunit-Induced NLRP3 Inflammasome in A549 Lung Cells via Modulation of the Akt/MAPK/AP-1 Pathway
Hesperetin from Root Extract of Clerodendrum petasites S. Moore Inhibits SARS-CoV-2 Spike Protein S1 Subunit-Induced NLRP3 Inflammasome in A549 Lung Cells via Modulation of the Akt/MAPK/AP-1 Pathway. Punnida Arjsri, et al. Int J Mol Sci. 2022 Sep;23(18):10346. PMC9498987, F7

Schematic concluding mechanism of hesperetin-enriched fraction from Clerodendrum petasites S. Moore (CpEA) and hesperetin-attenuated Spike S1-induced NLRP3 inflammasome inflammation through the inactivating of Akt/Erk/c-Jun signaling pathway in A549 cells.

Automatic matches of the figure's words to Homo sapiens gene names (unchecked): AKT1, AKT2, AKT3, FOS, FOSB, JUN, JUNB, JUND, EIF2AK3, NLRP3, IL13, IL18, STS, PYCARD
